Relations of Homo sapiens MIR296 in Comparative Toxicogenomics Database, through Pathway Commons
This database curates links between chemicals and genes. Its gene-to-gene pairs are inferred by rule, often only because both genes are linked to the same chemical, so the cited papers may not show a direct effect.

MIR296 has its expression controlled by CYP2A13 [PMID 26084420].
MIR296 is affected by Licochalcone B [PMID 33647349]; Resveratrol [PMID 23557933]; Zinc deficiency [PMID 22171008, 22689922]; acrolein [PMID 24812010]; aflatoxin B1 [PMID 26084420]; benzo[a]pyrene [PMID 30157460]; hydrogen peroxide [PMID 26339600]; progesterone [PMID 22950660]; rifampicin [PMID 24552687].